Target: TXNL4A
Organism: Homo sapiens
Identifier: P83876
Protein name: Thioredoxin-like protein 4A

Regulation collected from pathway and interaction resources:
Binding partners, no direction known: CD2BP2 [HINT, HPRD, IntAct, Lit-BM-17, SPIKE; PMID 15840814, 17467737, 24781215, 33961781, 34133714, 35271311]; PRPF6 [HINT, IntAct, Lit-BM-17; PMID 16723661, 28781166, 30315277, 30975767, 33961781, 38658629, 38778104, 28514442]; RHEBL1 [HINT, HPRD, SPIKE; PMID 20368287, 16189514]

Intercellular roles and location: intracellular